Prometryne
Cyprinus carpio, Comparative Toxicogenomics Database, MeSH D011400

Prometryne results in increased activity of protein:
- GSR (PMID 23353856)
